bafilomycin A1
Mus musculus, Comparative Toxicogenomics Database, MeSH C040929

Bafilomycin A1 results in increased expression of protein:
- Tomm20, Vdac1 (PMID 30209975)
- Lamp1 (PMID 36402259)
- Snca (PMID 26031332)
- Sqstm1 (PMID 24889822)

Bafilomycin A1 results in decreased expression of mRNA:
- Ifng, Il1b (PMID 16932910)
- Bcl2 (PMID 31310755)

Bafilomycin A1 results in increased expression of mRNA:
- Il6, Tnf (PMID 16932910)

Bafilomycin A1 results in decreased phosphorylation of protein:
- Mtor, Rps6kb1 (PMID 31310755)

Bafilomycin A1 results in increased expression of protein modified form:
- Map1lc3b (PMID 31310755)

Bafilomycin A1 results in increased lipidation of protein:
- Map1lc3b (PMID 30209975)

Bafilomycin A1 results in increased phosphorylation of protein:
- Mapk8 (PMID 31310755)

Bafilomycin A1 results in increased cleavage of protein:
- Parp1 (PMID 31310755)

Bafilomycin A1 results in decreased expression of protein:
- Sort1 (PMID 25805502)

Interactions in context:
- bafilomycin A1 promotes the reaction [Lipopolysaccharides results in increased degradation of APPL1 protein] (PMID 25780039)
- bafilomycin A1 promotes the reaction [Poly I-C results in increased degradation of APPL1 protein] (PMID 25780039)
- bafilomycin A1 inhibits the reaction [Freund's Adjuvant results in increased expression of ASIC1 mRNA] (PMID 16769263)
- [bafilomycin A1 co-treated with Swainsonine] results in increased expression of ATG5 mRNA (PMID 36402259)
- [bafilomycin A1 co-treated with Swainsonine] results in increased lipidation of ATG5 protein (PMID 36402259)
- bafilomycin A1 inhibits the reaction [Cadmium results in increased cleavage of CASP3 protein] (PMID 29111403)
- bafilomycin A1 inhibits the reaction [Cadmium results in increased cleavage of CASP8 protein] (PMID 29111403)
- bafilomycin A1 inhibits the reaction [FASL protein affects the localization of Calcium] (PMID 20200208)
- [bafilomycin A1 co-treated with Swainsonine] results in increased expression of LAMP1 mRNA (PMID 36402259)
- [bafilomycin A1 co-treated with Swainsonine] results in increased expression of LAMP1 protein (PMID 36402259)
- bafilomycin A1 inhibits the reaction [Swainsonine results in decreased expression of MAN2A1 mRNA] (PMID 36402259)
- bafilomycin A1 inhibits the reaction [Swainsonine results in decreased expression of MAN2B1 mRNA] (PMID 36402259)
- bafilomycin A1 promotes the reaction [Uranium results in increased expression of MAP1LC3A protein] (PMID 31120128)
- [bafilomycin A1 co-treated with Swainsonine] results in increased expression of MAP1LC3B mRNA (PMID 36402259)
- [bafilomycin A1 co-treated with Swainsonine] results in increased lipidation of MAP1LC3B protein (PMID 36402259)
- bafilomycin A1 promotes the reaction [Cadmium results in increased lipidation of MAP1LC3B protein] (PMID 30324847)
- bafilomycin A1 promotes the reaction [tricalcium phosphate results in increased expression of MAP1LC3B protein] (PMID 37678662)
- bafilomycin A1 promotes the reaction [Triiodothyronine results in increased lipidation of MAP1LC3B protein] (PMID 30209975)
- Triiodothyronine promotes the reaction [bafilomycin A1 results in increased lipidation of MAP1LC3B protein] (PMID 30209975)
- bafilomycin A1 inhibits the reaction [Cadmium results in increased cleavage of PARP1 protein] (PMID 29111403)
- bafilomycin A1 affects the localization of and results in increased activity of RELA protein (PMID 10339586)
- [bafilomycin A1 co-treated with Rotenone] results in increased expression of SNCA protein (PMID 26031332)
- [bafilomycin A1 co-treated with Rotenone] results in increased expression of SQSTM1 protein (PMID 26031332)
- [bafilomycin A1 co-treated with Swainsonine] results in increased expression of SQSTM1 mRNA (PMID 36402259)
- [bafilomycin A1 co-treated with Swainsonine] results in increased lipidation of SQSTM1 protein (PMID 36402259)
- bafilomycin A1 inhibits the reaction [Resveratrol inhibits the reaction [Streptozocin results in increased expression of SQSTM1 protein]] (PMID 24889822)
- bafilomycin A1 inhibits the reaction [Sirolimus results in decreased expression of SQSTM1 protein] (PMID 24238063)
- decamethrin promotes the reaction [bafilomycin A1 results in increased expression of SQSTM1 protein] (PMID 34520793)
- Streptozocin promotes the reaction [bafilomycin A1 results in increased expression of SQSTM1 protein] (PMID 24889822)
- bafilomycin A1 promotes the reaction [Lipopolysaccharides results in increased phosphorylation of TBK1 protein] (PMID 25780039)
- bafilomycin A1 promotes the reaction [Poly I-C results in increased phosphorylation of TBK1 protein] (PMID 25780039)
- Triiodothyronine promotes the reaction [bafilomycin A1 results in increased expression of TOMM20 protein] (PMID 30209975)
- Triiodothyronine promotes the reaction [bafilomycin A1 results in increased expression of VDAC1 protein] (PMID 30209975)

Effects on cell and tissue processes:
- bafilomycin A1 inhibits the reaction [Triiodothyronine results in increased aerobic respiration], in Adipocytes, Brown (PMID 30209975)
- bafilomycin A1 results in increased apoptotic chromosome condensation, in Skin, Cell Line, Tumor (PMID 31310755)
- bafilomycin A1 inhibits the reaction [Cadmium results in increased apoptotic DNA fragmentation], in RAW 264.7 Cells (PMID 29111403)
- bafilomycin A1 results in increased apoptotic DNA fragmentation, in Skin, Cell Line, Tumor (PMID 31310755)
- bafilomycin A1 inhibits the reaction [Cadmium results in increased apoptotic process], in RAW 264.7 Cells (PMID 29111403)
- bafilomycin A1 promotes the reaction [Sirolimus results in increased autolysosome], in Kidney, Podocytes, Cells, Cultured (PMID 24238063)
- [bafilomycin A1 results in increased autophagosome assembly] which results in increased autolysosome, in Skin, Cell Line, Tumor (PMID 31310755)
- [bafilomycin A1 results in increased autophagosome assembly] which results in increased autophagosome, in Skin, Cell Line, Tumor (PMID 31310755)
- bafilomycin A1 results in increased autophagosome assembly, in Skin, Cell Line, Tumor (PMID 31310755)
- bafilomycin A1 results in decreased autophagosome-lysosome fusion, in RAW 264.7 Cells (PMID 25780039)
- bafilomycin A1 results in increased autophagosome-lysosome fusion, in Liver, Cell Line (PMID 31862506)
- [Cadmium Chloride results in increased abundance of Cadmium] inhibits the reaction [bafilomycin A1 results in increased autophagosome-lysosome fusion], in Liver, Cell Line (PMID 31862506)
- bafilomycin A1 promotes the reaction [Paraquat results in decreased cardiac muscle cell contraction], in Myocytes, Cardiac (PMID 25092649)
- bafilomycin A1 results in decreased cell-abiotic substrate adhesion, in Skin, Cell Line, Tumor (PMID 31310755)
- bafilomycin A1 inhibits the reaction [CASP2 protein affects the reaction [Rotenone results in increased cell death]], in Brain, Neurons, Cells, Cultured (PMID 21216964)
- bafilomycin A1 inhibits the reaction [Cadmium results in decreased cell population proliferation], in RAW 264.7 Cells (PMID 29111403)
- bafilomycin A1 promotes the reaction [titanium dioxide analog results in increased cell population proliferation], in Pulmonary Alveoli, Macrophages, Cell Line (PMID 25111187)
- Ammonium Chloride affects the reaction [bafilomycin A1 results in decreased cellular metabolic process], in Skin, Cell Line, Tumor (PMID 31310755)
- bafilomycin A1 affects the reaction [Ammonium Chloride results in decreased cellular metabolic process], in Skin, Cell Line, Tumor (PMID 31310755)
- bafilomycin A1 affects the reaction [Chloroquine results in decreased cellular metabolic process], in Skin, Cell Line, Tumor (PMID 31310755)
- bafilomycin A1 inhibits the reaction [HU 308 inhibits the reaction [Glucose results in decreased cellular metabolic process]], in Heart Ventricles, Myocytes, Cardiac, Cells, Cultured (PMID 30459625)
- bafilomycin A1 results in decreased cellular metabolic process, in Skin, Cell Line, Tumor (PMID 31310755)
- Chloroquine affects the reaction [bafilomycin A1 results in decreased cellular metabolic process], in Skin, Cell Line, Tumor (PMID 31310755)
- dorsomorphin promotes the reaction [bafilomycin A1 results in decreased cellular metabolic process], in Skin, Cell Line, Tumor (PMID 31310755)
- quinoline-val-asp(OMe)-CH2-OPH inhibits the reaction [bafilomycin A1 results in decreased cellular metabolic process], in Skin, Cell Line, Tumor (PMID 31310755)
- SB 203580 inhibits the reaction [bafilomycin A1 results in decreased cellular metabolic process], in Skin, Cell Line, Tumor (PMID 31310755)
- bafilomycin A1 results in decreased cellular response to 3,3',5-triiodo-L-thyronine, in Adipocytes, Brown, Cells, Cultured (PMID 30209975)
- [bafilomycin A1 results in decreased cellular response to 3,3',5-triiodo-L-thyronine] which results in increased expression of GPX1 mRNA, in Adipocytes, Brown, Cells, Cultured (PMID 30209975)
- [bafilomycin A1 results in decreased cellular response to 3,3',5-triiodo-L-thyronine] which results in increased expression of NRF1 mRNA, in Adipocytes, Brown, Cells, Cultured (PMID 30209975)
- [bafilomycin A1 results in decreased cellular response to 3,3',5-triiodo-L-thyronine] which results in increased expression of SOD1 mRNA, in Adipocytes, Brown, Cells, Cultured (PMID 30209975)
- [bafilomycin A1 results in decreased cellular response to 3,3',5-triiodo-L-thyronine] which results in increased expression of SOD2 mRNA, in Adipocytes, Brown, Cells, Cultured (PMID 30209975)
- [bafilomycin A1 results in decreased cellular response to 3,3',5-triiodo-L-thyronine] which results in increased protein oxidation, in Adipocytes, Brown, Cells, Cultured (PMID 30209975)
- bafilomycin A1 results in increased cysteine-type endopeptidase activity involved in apoptotic process, in Skin, Cell Line, Tumor (PMID 31310755)
- bafilomycin A1 inhibits the reaction [Resveratrol inhibits the reaction [Streptozocin results in increased DNA modification]], in Heart (PMID 24889822)
- bafilomycin A1 inhibits the reaction [Resveratrol inhibits the reaction [[Streptozocin results in increased DNA modification] which results in increased abundance of 8-Hydroxy-2'-Deoxyguanosine]], in Heart (PMID 24889822)
- bafilomycin A1 affects import into cell, in Microglia, Cell Line, Transformed (PMID 35643125)
- [bafilomycin A1 affects import into cell] which results in increased import of amyloid beta-protein (1-42), in Microglia, Cell Line, Transformed (PMID 35643125)
- Methamphetamine inhibits the reaction [[bafilomycin A1 affects import into cell] which results in increased import of amyloid beta-protein (1-42)], in Microglia, Cell Line, Transformed (PMID 35643125)
- bafilomycin A1 inhibits the reaction [Resveratrol inhibits the reaction [Streptozocin results in increased lipid oxidation]], in Heart (PMID 24889822)
- bafilomycin A1 inhibits the reaction [Resveratrol inhibits the reaction [[Streptozocin results in increased lipid oxidation] which results in increased abundance of 8-epi-prostaglandin F2alpha]], in Heart (PMID 24889822)
- bafilomycin A1 inhibits the reaction [Resveratrol inhibits the reaction [[Streptozocin results in increased lipid oxidation] which results in increased abundance of Malondialdehyde]], in Heart (PMID 24889822)
- bafilomycin A1 inhibits the reaction [[Cadmium Chloride results in increased abundance of Cadmium] which results in increased lysosomal lumen acidification], in Liver, Cell Line (PMID 31862506)
- bafilomycin A1 results in increased lysosomal lumen pH elevation, in Hippocampus, Neurons, Cell Line, Lysosomes (PMID 36402259)
- Swainsonine promotes the reaction [bafilomycin A1 results in increased lysosomal lumen pH elevation], in Hippocampus, Neurons, Cell Line, Lysosomes (PMID 36402259)
- [bafilomycin A1 affects lysosome organization] which results in decreased lysosome, in Hippocampus, Neurons, Cell Line, Lysosomes (PMID 36402259)
- Swainsonine promotes the reaction [[bafilomycin A1 affects lysosome organization] which results in decreased lysosome], in Hippocampus, Neurons, Cell Line, Lysosomes (PMID 36402259)
- bafilomycin A1 affects lysosome organization, in Hippocampus, Neurons, Cell Line, Lysosomes (PMID 36402259)
- bafilomycin A1 results in decreased membrane organization, in Skin, Cell Line, Tumor (PMID 31310755)
- bafilomycin A1 results in decreased negative regulation of autophagosome maturation, in Adipocytes, Brown, Cells, Cultured (PMID 30209975)
- [bafilomycin A1 results in decreased negative regulation of autophagosome maturation] which results in increased lipidation of MAP1LC3B protein, in Adipocytes, Brown, Cells, Cultured (PMID 30209975)
- bafilomycin A1 results in increased negative regulation of cell population proliferation, in Neural Crest, Cell Line, Tumor (PMID 34520793)
- bafilomycin A1 results in increased negative regulation of mitochondrial membrane potential, in Skin, Cell Line, Tumor, Intracellular Space (PMID 31310755)
- bafilomycin A1 results in increased phosphatidylserine exposure on apoptotic cell surface, in Skin, Cell Line, Tumor (PMID 31310755)
- dorsomorphin promotes the reaction [bafilomycin A1 results in increased phosphatidylserine exposure on apoptotic cell surface], in Skin, Cell Line, Tumor (PMID 31310755)
- SB 203580 inhibits the reaction [bafilomycin A1 results in increased phosphatidylserine exposure on apoptotic cell surface], in Skin, Cell Line, Tumor (PMID 31310755)
- bafilomycin A1 results in decreased pH reduction, in Skin, Cell Line, Tumor, Intracellular Space (PMID 31310755)
- bafilomycin A1 inhibits the reaction [Resveratrol inhibits the reaction [Streptozocin results in increased positive regulation of apoptotic process]], in Heart (PMID 24889822)
- bafilomycin A1 promotes the reaction [[tebuconazole co-treated with Econazole] results in increased positive regulation of apoptotic process], in Sertoli Cells, Cell Line (PMID 30698772)
- [bafilomycin A1 co-treated with Rotenone] results in increased positive regulation of autophagosome assembly, in Dopaminergic Neurons, Hybrid Cells (PMID 26031332)
- bafilomycin A1 promotes the reaction [Rotenone results in increased positive regulation of autophagosome assembly], in Dopaminergic Neurons, Hybrid Cells (PMID 26031332)
- bafilomycin A1 results in increased positive regulation of autophagosome assembly, in Dopaminergic Neurons, Hybrid Cells (PMID 26031332)
- bafilomycin A1 results in increased positive regulation of autophagosome assembly, in Epidermis, Cell Line (PMID 30038268)
- bafilomycin A1 results in decreased positive regulation of autophagosome maturation, in Heart (PMID 24889822)
- bafilomycin A1 inhibits the reaction [Dust results in increased positive regulation of cell death], in Macrophages, Cell Line (PMID 25735930)
- bafilomycin A1 inhibits the reaction [Industrial Waste results in increased positive regulation of cell death], in Macrophages, Cell Line (PMID 25735930)
- bafilomycin A1 inhibits the reaction [SESN2 protein inhibits the reaction [Rotenone results in increased positive regulation of cell death]], in Dopaminergic Neurons, Hybrid Cells (PMID 26031332)
- bafilomycin A1 inhibits the reaction [POLG gene mutant form results in increased positive regulation of cell population proliferation], in Epidermis, Cell Line (PMID 30038268)
- bafilomycin A1 results in increased protein lipidation, in Neurons, Cell Line, Tumor (PMID 35588915)
- gelsenicine promotes the reaction [bafilomycin A1 results in increased protein lipidation], in Neurons, Cell Line, Tumor (PMID 35588915)
- bafilomycin A1 promotes the reaction [decamethrin results in increased protein lipidation involved in autophagosome assembly], in Neural Crest, Cell Line, Tumor (PMID 34520793)
- bafilomycin A1 results in increased protein lipidation involved in autophagosome assembly, in Epidermis, Cell Line (PMID 30038268)
- bafilomycin A1 results in increased protein lipidation involved in autophagosome assembly, in Neural Crest, Cell Line, Tumor (PMID 34520793)
- decamethrin promotes the reaction [bafilomycin A1 results in increased protein lipidation involved in autophagosome assembly], in Neural Crest, Cell Line, Tumor (PMID 34520793)
- bafilomycin A1 results in increased reactive oxygen species biosynthetic process, in Skin, Cell Line, Tumor, Intracellular Space (PMID 31310755)
- bafilomycin A1 results in increased superoxide anion generation, in Skin, Cell Line, Tumor (PMID 31310755)
- bafilomycin A1 inhibits the reaction [Swainsonine results in increased vacuole organization], in Hippocampus, Neurons, Cell Line, Vacuoles (PMID 36402259)
